Candidate Drosophila melanogaster genes, from OCR of the figure and alias matching: futsch, wg, arr

Caption: NMJ assembly in Drosophila and in C. elegans. (A) The Drosophila NMJ is a glutamatergic synapse. The Wnt ligands Wingless (Wg) and Wnt5 are released from presynaptic boutons. Binding to the Wnt receptor Frizzled on the postsynaptic membrane, Wg is thought to stimulate a Frizzled nuclear import (FNI) pathway for gene expression. This pathway might be crucial for both pre- and postsynaptic differentiation. Wg also activates Frizzled on the presynaptic membrane to promote presynaptic assembly via a pathway dependent on Gsk3β and MAP1B. Conversely, Wnt5 directly binds to and activates the receptor tyrosine kinase Derailed (Drl) on the postsynaptic membrane for postsynaptic assembly. (B) The C. elegans DA9 neuron, which is positioned in the ventral region of the worm, sends a dendrite anteriorly (green) and an axon (blue) that first migrates posteriorly; this soon turns toward the dorsal region and travels anteriorly in the dorsal region. It does not form synapses until it reaches a more anterior region, leaving an asynaptic domain in the axon. LIN-44/Wnt is produced by hypodermal cells and activates LIN-17/Frizzled in the axon to suppress presynaptic assembly.
Paper: To build a synapse: signaling pathways in neuromuscular junction assembly. Haitao Wu, et al. Development. 2010 Apr 1;137(7):1017-1033. PMC2835321, F4
Pathway figure: NMJ assembly in Drosophila and in C
